Pathway figure: Predicted geochemical cycling in the FRC subsurface based on metabolic profiles of pristine (FW301, left) and contaminated (FW106, right)
Paper: Comparative metagenomics reveals impact of contaminants on groundwater microbiomes. Christopher L. Hemme, et al. Front Microbiol. 2015;6:1205. PMC4628106, FIGURE 4

Caption: Predicted geochemical cycling in the FRC subsurface based on metabolic profiles of pristine (FW301, left) and contaminated (FW106, right). The denitrification pathway genes are labeled in bold in the FW106 figure to indicate their overabundance in this metagenome compared to FW301. Dotted lines indicate either that the pathway genes were not detected in the metagenomes, detected in very low abundance, or that bacteria known to implement these pathways were not detected or in extremely low abundance (<1%). Contaminants present in high concentrations at the FW106 site are shown in white boxes. Partitions indicate different geochemical and electrochemical environments that may transiently exist at the OR-IFRC sites and do not necessarily represent the specific environmental partitioning present in these environments.
